Follicular Helper CD4+ T Cells, Follicular Regulatory CD4+ T Cells, and Inducible Costimulator and Their Roles in Multiple Sclerosis and Experimental Autoimmune Encephalomyelitis
Follicular Helper CD4+ T Cells, Follicular Regulatory CD4+ T Cells, and Inducible Costimulator and Their Roles in Multiple Sclerosis and Experimental Autoimmune Encephalomyelitis. Xue Zhang, et al. Mediators Inflamm. 2021;2021:2058964. PMC8452443, F3

Signaling pathway for ICOS costimulation in TFH cell differentiation. For TFH cell differentiation, ICOS-mediated recruitment of PI3K has a dual role in transcriptional regulation of genes. On the one hand, the activation of PI3K causes activation of Akt and subsequently inhibits the transcription factor Foxo1 function through phosphorylation-mediated cytosolic retention. The inhibition of Foxo1 upregulates Bcl-6 and downregulates KLF2, which both are crucial transcriptional regulators controlling the expression of TFH signature genes. On the other hand, the regulatory subunit p85α of PI3K can bind with the intracellular form of osteopontin (OPNi), whereafter OPNi migrates into the nucleus and binds to Bcl-6 which can protect Bcl-6 from ubiquitin-dependent degradation and regulate the expression of TFH signature genes.

Text mining of the figure suggests these Homo sapiens genes: FOXO1, KLF2, ICOS, BCL6, APC, CXCR5, CCR7
